Reaction: beta-D-mannosyl-(1->4)-D-glucose [side 1] + H(+) [side 1] + ADP [side 1] + phosphate [side 1] = beta-D-mannosyl-(1->4)-D-glucose [side 2] + ATP [side 1] + H2O [side 1]
Mass and charge balanced. Transport between compartments.
Compounds:
- beta-D-mannosyl-(1->4)-D-glucose (MNXM16324; chebi:64351), C12H22O11, charge 0, SMILES OC[C@H]1O[C@@H](O[C@H]2[C@H](O)[C@@H](O)C(O)O[C@@H]2CO)[C@@H](O)[C@@H](O)[C@@H]1O
- H(+) (MNXM1; mnx:PROTON), H, charge 1, SMILES [H+]
- ADP (MNXM40333; chebi:456216), C10H12N5O10P2, charge -3, SMILES NC1=NC=NC2=C1N=CN2[C@@H]1O[C@H](COP(=O)([O-])OP(=O)([O-])[O-])[C@@H](O)[C@H]1O
- phosphate (MNXM9; chebi:43474), HO4P, charge -2, SMILES [H]OP(=O)([O-])[O-]
- ATP (MNXM3; chebi:30616), C10H12N5O13P3, charge -4, SMILES NC1=NC=NC2=C1N=CN2[C@@H]1O[C@H](COP(=O)([O-])OP(=O)([O-])OP(=O)([O-])[O-])[C@@H](O)[C@H]1O
- H2O (WATER; mnx:WATER), H2O, charge 0, SMILES [H]O[H]

The same reaction in each source database:
- ModelSEED: H2O [inside] + ATP [inside] + 4-O-beta-D-Mannopyranosyl-D-glucopyranose [outside] = ADP [inside] + Phosphate [inside] + H+ [inside] + 4-O-beta-D-Mannopyranosyl-D-glucopyranose [inside]

Names: ATP phosphohydrolase (disaccharide-importing); 3.6.3.18-RXN.ce.metaexp.CPD-14017_CPD-14017; oligosaccharide-transporting ATPase
EC numbers: 3.6.3.18 (Transferred entry: 7.5.2.2)
Source identifiers: ModelSEED rxn18550
MetaNetX MNXR174869
